RHEA:24988: vitamin D3 24-hydroxylase

Enzyme classification: EC 1.14.15.16, vitamin D3 24-hydroxylase
Equation: (1S)-1-hydroxy-23-oxo-24,25,26,27-tetranorcalciol + 2 reduced [adrenodoxin] + O2 + H(+) = calcitroate + 2 oxidized [adrenodoxin] + H2O
Left side:
- (1S)-1-hydroxy-23-oxo-24,25,26,27-tetranorcalciol: CHEBI:47820; formula C23H34O3, charge 0; SMILES C=C1/C(=C\C=C2/CCC[C@]3(C)[C@@H]([C@H](C)CC=O)CC[C@@H]23)C[C@@H](O)C[C@@H]1O
- O2 [dioxygen]: CHEBI:15379; formula O2, charge 0; SMILES O=O
- H(+) [hydron]: CHEBI:15378; formula H, charge 1; SMILES [H+]
- 2 x reduced [adrenodoxin]: GENERIC:9998; reactive part [2Fe-2S](1+) (CHEBI:33738)
Right side:
- calcitroate: CHEBI:58715; formula C23H33O4, charge -1; SMILES C=C1/C(=C\C=C2/CCC[C@]3(C)[C@@H]([C@H](C)CC(=O)[O-])CC[C@@H]23)C[C@@H](O)C[C@@H]1O
- H2O [water]: CHEBI:15377; formula H2O, charge 0; SMILES O
- 2 x oxidized [adrenodoxin]: GENERIC:9999; reactive part [2Fe-2S](2+) (CHEBI:33737)
Reaction SMILES (left to right): [H][C@@]12CC[C@]([H])([C@H](C)CC=O)[C@@]1(C)CCC/C2=C\C=C1\C[C@@H](O)C[C@H](O)C1=C.S1[Fe]S[Fe+]1.S1[Fe]S[Fe+]1.O=O.[H+]>>[H][C@@]12CC[C@]([H])([C@H](C)CC(=O)[O-])[C@@]1(C)CCC/C2=C\C=C1\C[C@@H](O)C[C@H](O)C1=C.S1[Fe+]S[Fe+]1.S1[Fe+]S[Fe+]1.[H]O[H]
Status: approved, chemically balanced.

Enzymes curated in Swiss-Prot (3 proteins, 3 organisms):
- Homo sapiens (Human): CYP24A1, 1,25-dihydroxyvitamin D(3) 24-hydroxylase, mitochondrial (Q07973; physiological direction left-to-right; experimental; PMID:21675912, PMID:24893882)
- Rattus norvegicus (Rat): Cyp24a1, 1,25-dihydroxyvitamin D(3) 24-hydroxylase, mitochondrial (Q09128; physiological direction left-to-right; experimental; PMID:10231362)
- Mus musculus (Mouse): Cyp24a1, 1,25-dihydroxyvitamin D(3) 24-hydroxylase, mitochondrial (Q64441; physiological direction left-to-right; by similarity)

Literature: PMID:15358094, PMID:24893882, PMID:15544953
